Drug group: Conivaptan
KEGG drug group DG00276

Class:
  Cardiovascular agent
  DG01506  Arginine vasopressin receptor 2 (AVPR2) antagonist
  Metabolizing enzyme substrate
  DG01633  CYP3A/CYP3A4 substrate
  Metabolizing enzyme inhibitor
  DG02852  CYP3A/CYP3A4 inhibitor

Members:
  D07748  Conivaptan (INN)
  D01236  Conivaptan hydrochloride (JAN/USAN)

Comment:
  ATC code: C03XA02
